# Mitogen-activated protein kinase 14 (MAPK14, UniProt Q16539)

Organism: Homo sapiens
Cofactors: Magnesium
EC: 2.7.11.24

## Reactions it takes part in
Dual specificity mitogen-activated protein kinase kinase 3 + Dual specificity mitogen-activated protein kinase kinase 6 => Mitogen-activated protein kinase 14
THBS1+CD36+FYN complex + Mitogen-activated protein kinase 14 => Caspase-3 + MAPK14+phosphate complex
Mitogen-activated protein kinase 14 + Caspase-3 => MAPK14+phosphate complex

## Regulation
Tumor necrosis factor receptor superfamily, member 1A activates (+) Mitogen-activated protein kinase 14
Mitogen-activated protein kinase 14 activates (+) I-kappa-B kinase (IKK) complex
MEK3-MEK6 activates (+) Mitogen-activated protein kinase 14
Mitogen-activated protein kinase 14 activates (+) activating transcription factor 1
Dual specificity mitogen-activated protein kinase kinase 3 activates (+) Mitogen-activated protein kinase 14
Mitogen-activated protein kinase kinase kinase 7 activates (+) Mitogen-activated protein kinase 14
[Dual specificity mitogen-activated protein kinase kinase 3:Phosphate] activates (+) [Mitogen-activated protein kinase 14:Phosphate]
Mitogen-activated protein kinase 14 activates (+) ELK1, c-FOS, c-JUN complex

## Function
Responds to activation by environmental stress, pro- inflammatory cytokines and lipopolysaccharide (LPS) by phosphorylating a number of transcription factors, such as ELK1 and ATF2 and several downstream kinases, such as MAPKAPK2 and MAPKAPK5. Plays a critical role in the production of some cytokines, for example IL-6. May play a role in stabilization of EPO mRNA during hypoxic stress. Isoform Mxi2 activation is stimulated by mitogens and oxidative stress and only poorly phosphorylates ELK1 and ATF2. Isoform Exip may play a role in the early onset of apoptosis